(2S)-2-phospholactate + H2O = (S)-lactate + phosphate
Rhea reaction RHEA:86559

Participants:
- (2S)-2-phospholactate [2-phosphonato-L-lactate(3−)]: CHEBI:59906; formula C3H4O6P, charge -3; SMILES C[C@H](OP(=O)([O-])[O-])C(=O)[O-]
- H2O [water]: CHEBI:15377; formula H2O, charge 0; SMILES O
- (S)-lactate: CHEBI:16651; formula C3H5O3, charge -1; SMILES C[C@H](O)C(=O)[O-]
- phosphate [hydrogenphosphate]: CHEBI:43474; formula HO4P, charge -2; SMILES O=P([O-])([O-])O
Reaction SMILES (left to right): C[C@H](OP(=O)([O-])[O-])C(=O)[O-].[H]O[H]>>C[C@H](O)C(=O)[O-].O=P([O-])([O-])O
Status: approved, chemically balanced.

Enzymes curated in Swiss-Prot (9 proteins, 9 organisms):
- Mus musculus (Mouse): Pgp, Phosphoglycolate phosphatase (Q8CHP8; experimental; PMID:27294321)
- Plasmodium berghei (strain Anka): PGP, Phosphoglycolate phosphatase (A0A509AU59; experimental; PMID:30700551)
- Plasmodium falciparum (isolate 3D7): PGP, Phosphoglycolate phosphatase (Q8IBV0; experimental; PMID:31822583)
- Saccharomyces cerevisiae (strain ATCC 204508 / S288c) (Baker's yeast): PHO13, Phosphoglycolate phosphatase (P19881; experimental; PMID:27294321)
- Bos taurus (Bovine): PGP, Phosphoglycolate phosphatase (Q2T9S4; by similarity)
- Gallus gallus (Chicken): PGP, Phosphoglycolate phosphatase (Q5F4B1; by similarity)
- Homo sapiens (Human): PGP, Phosphoglycolate phosphatase (A6NDG6; by similarity)
- Rattus norvegicus (Rat): Pgp, Phosphoglycolate phosphatase (D3ZDK7; by similarity)
- Schizosaccharomyces pombe (strain 972 / ATCC 24843) (Fission yeast): pho2, Phosphoglycolate phosphatase (Q00472; by similarity)

Literature: PMID:27294321
